Curated chemical-gene interactions, Comparative Toxicogenomics Database
Organism: Drosophila melanogaster

The compound binds to protein:
- Sh (PMID 12665608)

Effects on cell and tissue processes:
- [the compound results in increased positive regulation of octopamine signaling pathway] which results in increased positive regulation of calcium-mediated signaling, in Neurons, Efferent, Neuromuscular Junction (PMID 32553709)
- the compound results in increased positive regulation of octopamine signaling pathway, in Neurons, Efferent, Neuromuscular Junction (PMID 32553709)

Compound: Tetraethylammonium (MeSH D019789)
